Regulator: NAA40 (N-alpha-acetyltransferase 40, NatD catalytic subunit)
Species: Homo sapiens
Database: CollecTRI2
Regulator class: candidate transcription cofactor
Content: signed links from curated resources and from text mining of abstracts (ExTRI2); counts in brackets are statements of an increase or a decrease

Activated targets (1):
- TYMS (thymidylate synthetase): ExTRI2 (2 up, 0 down); PMID 34785778

Repressed targets (1):
- PRMT5 (protein arginine methyltransferase 5): ExTRI2 (1 up, 1 down); PMID 30858358
